A lipid-related gene of Homo sapiens (LIPID MAPS Proteome Database).

EC Number: 1.-.-.-
Summary: This gene encodes a member of the aldo/keto reductase superfamily, which consists of more than 40 known enzymes and proteins. These enzymes catalyze the conversion of aldehydes and ketones to their corresponding alcohols by utilizing NADH and/or NADPH as cofactors. The enzymes display overlapping but distinct substrate specificity. This enzyme catalyzes the reduction of prostaglandin (PG) D2, PGH2 and phenanthrenequinone (PQ), and the oxidation of 9alpha,11beta-PGF2 to PGD2. It may play an important role in the pathogenesis of allergic diseases such as asthma, and may also have a role in controlling cell growth and/or differentiation. This gene shares high sequence identity with three other gene members and is clustered with those three genes at chromosome 10p15-p14. Three transcript variants encoding different isoforms have been found for this gene. [provided by RefSeq, Dec 2011]
Biophysicochemical Properties: Kinetic parameters: KM=142.1 uM for progesterone ; KM=2.37 uM for 5-alpha-dihydrotestosterone ; KM=1.0 uM for androstanediol ; Vmax=20.1 nmol/min/mg enzyme with progesterone as substrate ; Vmax=1.8 nmol/min/mg enzyme with 5-alpha-dihydrotestosterone as substrate ; Vmax=4.4 nmol/min/mg enzyme with androstanediol as substrate ;
Catalytic Activity: (5Z,13E)-(15S)-9-alpha,11-alpha,15- trihydroxyprosta-5,13-dienoate + NADP(+) = (5Z,13E)-(15S)-9- alpha,15-dihydroxy-11-oxoprosta-5,13-dienoate + NADPH.
Catalytic Activity: A 3-alpha-hydroxysteroid + NAD(P)(+) = a 3- oxosteroid + NAD(P)H.
Catalytic Activity: Indan-1-ol + NAD(P)(+) = indanone + NAD(P)H.
Catalytic Activity: Testosterone + NAD(+) = androstenedione + NADH.
Catalytic Activity: Testosterone + NADP(+) = androst-4-ene-3,17- dione + NADPH.
Catalytic Activity: Trans-1,2-dihydrobenzene-1,2-diol + NADP(+) = catechol + NADPH.
Enzyme Regulation: Strongly inhibited by nonsteroidal anti- inflammatory drugs (NSAID) including flufenamic acid and indomethacin. Also inhibited by the flavinoid, rutin, and by selective serotonin inhibitors (SSRIs).
Function: Catalyzes the conversion of aldehydes and ketones to alcohols. Catalyzes the reduction of prostaglandin (PG) D2, PGH2 and phenanthrenequinone (PQ) and the oxidation of 9-alpha,11-beta- PGF2 to PGD2. Functions as a bi-directional 3-alpha-, 17-beta- and 20-alpha HSD. Can interconvert active androgens, estrogens and progestins with their cognate inactive metabolites. Preferentially transforms androstenedione (4-dione) to testosterone.
Similarity: Belongs to the aldo/keto reductase family.
Subcellular Location: Cytoplasm.
Tissue Specificity: Expressed in many tissues including adrenal gland, brain, kidney, liver, lung, mammary gland, placenta, small intestine, colon, spleen, prostate and testis. The dominant HSD in prostate and mammary gland. In the prostate, higher levels in epithelial cells than in stromal cells. In the brain, expressed in medulla, spinal cord, frontotemporal lobes, thalamus, subthalamic nuclei and amygdala. Weaker expression in the hippocampus, substantia nigra and caudate. {ECO
KEGG pathways: Ovarian steroidogenesis; Steroid hormone biosynthesis
Reactome pathways: Synthesis of Prostaglandins (PG) and Thromboxanes (TX)
GO function: 15-hydroxyprostaglandin-D dehydrogenase (NADP+) activity (IDA); alditol:NADP+ 1-oxidoreductase activity (IDA); aldo-keto reductase (NADP) activity (TAS); androsterone dehydrogenase activity (IDA); delta4-3-oxosteroid 5beta-reductase activity (IDA); dihydrotestosterone 17-beta-dehydrogenase activity (IDA); geranylgeranyl reductase activity (IDA); indanol dehydrogenase activity (IEA); ketoreductase activity (IDA); ketosteroid monooxygenase activity (IDA); oxidoreductase activity, acting on NAD(P)H, quinone or similar compound as acceptor (IDA); phenanthrene 9,10-monooxygenase activity (IDA); prostaglandin D2 11-ketoreductase activity (IEA); prostaglandin F receptor activity (IDA); prostaglandin-F synthase activity (IEA); retinal dehydrogenase activity (IDA); retinol dehydrogenase activity (IDA); testosterone 17-beta-dehydrogenase (NADP+) activity (IEA); testosterone dehydrogenase (NAD+) activity (IEA); trans-1,2-dihydrobenzene-1,2-diol dehydrogenase activity (IEA)
GO process: G-protein coupled receptor signaling pathway (IDA); arachidonic acid metabolic process (TAS); cellular response to cadmium ion (IDA); cellular response to calcium ion (IDA); cellular response to corticosteroid stimulus (IDA); cellular response to jasmonic acid stimulus (IDA); cellular response to prostaglandin stimulus (IDA); cellular response to reactive oxygen species (IDA); cellular response to starvation (IEP); cyclooxygenase pathway (TAS); daunorubicin metabolic process (IMP); doxorubicin metabolic process (IMP); farnesol catabolic process (IDA); keratinocyte differentiation (IEP); male gonad development (IEP); multicellular organismal macromolecule metabolic process (IEP); negative regulation of retinoic acid biosynthetic process (IDA); oxidation-reduction process (IDA); phototransduction, visible light (TAS); positive regulation of cell death (IDA); positive regulation of cell proliferation (IDA); positive regulation of endothelial cell apoptotic process (IDA); positive regulation of protein kinase B signaling (IDA); positive regulation of reactive oxygen species metabolic process (IDA); progesterone metabolic process (IDA); prostaglandin metabolic process (IEP); protein import into nucleus, translocation (IDA); regulation of retinoic acid receptor signaling pathway (IDA); regulation of testosterone biosynthetic process (IMP); renal absorption (NAS); response to nutrient (IEP); response to prostaglandin (IDA); retinal metabolic process (IDA); retinoid metabolic process (TAS); small molecule metabolic process (TAS); steroid metabolic process (IEP); testosterone biosynthetic process (IMP)
GO component: cytoplasm (IDA); cytosol (TAS); extracellular vesicular exosome (IDA); intracellular (IDA); nucleus (IDA)
Domains: Aldo/keto reductase; Aldo/keto reductase subgroup; Aldo/keto reductase, conserved site; NADP-dependent oxidoreductase domain

Name of this entry: AKR1C3, aldo-keto reductase family 1, member C3 (Homo sapiens).